Various classes of compounds capable of inhibiting Hh pathway
Design of Hedgehog pathway inhibitors for cancer treatment. Jitender Bariwal, et al. Med Res Rev. 2019 May;39(3):1137-1204. PMC6714585, F2

Various classes of compounds capable of inhibiting Hh pathway. Hh, Hedgehog [Color figure can be viewed at wileyonlinelibrary.com]
